SNARE complex (VAMP2, SNAP25, STX1a, CPLX3, CPLX4)

Organism: Homo sapiens

Subunits:
Complexin-3 (CPLX3, UniProt Q8WVH0). Positively regulates a late step in synaptic vesicle exocytosis.
Complexin-4 (CPLX4, UniProt Q7Z7G2). Positively regulates a late step in synaptic vesicle exocytosis.
Synaptosomal-associated protein 25 (SNAP25, UniProt P60880). t-SNARE involved in the molecular regulation of neurotransmitter release. May play an important role in the synaptic function of specific neuronal systems. Associates with proteins involved in vesicle docking and membrane fusion. Regulates plasma membrane recycling through its interaction with CENPF
Syntaxin-1A (STX1A, UniProt Q16623). Potentially involved in docking of synaptic vesicles at presynaptic active zones. May play a critical role in neurotransmitter exocytosis. May mediate Ca(2+)-regulation of exocytosis acrosomal reaction in sperm.
Vesicle-associated membrane protein 2 (VAMP2, UniProt P63027). Involved in the targeting and/or fusion of transport vesicles to their target membrane.